One subsystem of Koduru2022 - Lactobacillus plantarum JDM1 (BioModels MODEL2210190007), a genome-scale metabolic model of Lactiplantibacillus plantarum JDM1: 15 reactions and 11 genes.

- N2-Acetyl-L-ornithine + 2-Oxoglutarate <-> N-Acetyl-L-glutamate 5-semialdehyde + L-Glutamate in the cytosol. acetylornithine transaminase (EC 2.6.1.11), encoded by COBRAProtein47.
- N-Acetyl-L-glutamate 5-semialdehyde + NADP+ + Phosphate <-> N-Acetyl-L-glutamyl 5-phosphate + H+ + NADPH in the cytosol. N-acetyl-g-glutamyl-phosphate reductase (EC 1.2.1.38), encoded by COBRAProtein75.
- ATP + L-Glutamate -> ADP + L-Glutamate 5-phosphate in the cytosol. glutamate 5-kinase (EC 2.7.2.11), encoded by COBRAProtein343.
- L-Glutamate 5-phosphate + H+ + NADPH -> L-Glutamate 5-semialdehyde + NADP+ + Phosphate in the cytosol. glutamate-5-semialdehyde dehydrogenase (EC 1.2.1.41), encoded by COBRAProtein286.
- L-Glutamate 5-semialdehyde <-> 1-Pyrroline-5-carboxylate + H2O + H+ in the cytosol. L-glutamate 5-semialdehyde dehydratase (spontaneous), no gene assigned.
- 1-Pyrroline-5-carboxylate + 2 H2O + NAD+ -> L-Glutamate + H+ + NADH in the cytosol. 1-pyrroline-5-carboxylate dehydrogenase (EC 1.5.1.12), no gene assigned.
- N2-Acetyl-L-ornithine + L-Glutamate <-> N-Acetyl-L-glutamate + L-Ornithine in the cytosol. ornithine transacetylase (EC 2.3.1.35), encoded by COBRAProtein535.
- N-Acetyl-L-glutamate + ADP -> N-Acetyl-L-glutamyl 5-phosphate + ATP in the cytosol. 3-keto-L-gulonate 6-phosphate decarboxylase (EC 2.7.2.8), encoded by COBRAProtein33.
- Carbamoyl phosphate + L-Ornithine <-> L-Citrulline + H+ + Phosphate in the cytosol. ornithine carbamoyltransferase (EC 2.1.3.3), encoded by COBRAProtein531.
- H+ + L-Ornithine -> CO2 + Putrescine in the cytosol. L ornithine carboxy lyase putrescine forming (EC 4.1.1.17), encoded by COBRAProtein208.
- Acetyl-CoA + L-Glutamate -> N-Acetyl-L-glutamate + CoA + H+ in the cytosol. N-acetylglutamate synthase (EC 2.3.1.1), encoded by COBRAProtein535.
- 1-Pyrroline-5-carboxylate + 2 H+ + NADPH -> NADP+ + L-Proline in the cytosol. pyrroline-5-carboxylate reductase (EC 1.5.1.2), encoded by COBRAProtein537.
- 1-Pyrroline-5-carboxylate + 2 H+ + NADH -> NAD+ + L-Proline in the cytosol. L-Proline:NAD+ 5-oxidoreductase (EC 1.5.1.2), encoded by COBRAProtein537.
- N(omega)-(L-Arginino)succinate <-> L-Arginine + Fumarate in the cytosol. argininosuccinate lyase (EC 4.3.2.1), encoded by COBRAProtein101.
- N2-Acetyl-L-ornithine + Carbamoyl phosphate -> N-acetylcitrulline + Diphosphate in the cytosol. carbamoyl phosphate N2 acetyl L ornithine carbamoyltransferase (EC 2.1.3.9), encoded by COBRAProtein706.

Subsystem: Arginine and proline metabolism